(3R)-3-hydroxydotriacontanoyl-CoA (cpd47017) in ModelSEED biochemistry

formula C53H94N7O18P3S, charge -4, mass 1242.343; SMILES CCCCCCCCCCCCCCCCCCCCCCCCCCCCC[C@@H](O)CC(=O)SCCNC(=O)CCNC(=O)[C@H](O)C(C)(C)COP(=O)([O-])OP(=O)([O-])OC[C@H]1O[C@@H](n2cnc3c(N)ncnc32)[C@H](O)[C@@H]1OP(=O)([O-])[O-]; InChIKey DAQOPFRAJRHHOS-VKXZVCCPSA-J

Synonyms: (3R)-3-hydroxylacceroyl-CoA

MetaCyc CPD-22013

Consumed in:
- NADP + (3R)-3-hydroxydotriacontanoyl-CoA <=> NADPH + H+ + 3-oxo-dotriacontanoyl-CoA (rxn58984)
- (3R)-3-hydroxydotriacontanoyl-CoA <=> H2O + trans-dotriaconta-2-enoyl-CoA (rxn60058)